Regulator: L-serine
Type: chemical
Organism: Homo sapiens
Identifier: CHEBI:17115

Targets:
1. L-serine (chemical) up-regulates the activity of PK (protein family) by chemical activation. PMID 23064226
2. L-serine (chemical) up-regulates the activity of PKM by chemical activation. PMID 23064226
3. L-serine (chemical) up-regulates the quantity of D-serine (small molecule) as its precursor. PMID 12393813
4. L-serine (chemical) up-regulates the quantity of glycine (small molecule) as its precursor. PMID 32439610
5. L-serine (chemical) up-regulates the quantity of pyruvate (small molecule) as its precursor. PMID 12393813